3,6-anhydro-D-galactose dehydrogenase
KEGG ortholog K29252
Symbol: danD
EC: 1.2.1.-

Reactions catalysed:
* 3,6-Anhydrogalactose + NADP+ + H2O <=> 3,6-Anhydro-D-galactonate + NADPH + H+ (R13757)
* 3,6-Anhydrogalactose + NAD+ + H2O <=> 3,6-Anhydro-D-galactonate + NADH + H+ (R13756)

Pathways:
* Galactose metabolism (map00052)

Cross-references:
* COG: COG1012

References:
* Lee SB et al. Metabolic pathway of 3,6-anhydro-D-galactose in carrageenan-degrading  microorganisms. Appl Microbiol Biotechnol 100:4109-21 (2016) doi:10.1007/s00253-016-7346-6
